Regulon: YdcR regulon
Organism: Pseudomonas mendocina ymp
Source: RegPrecise 3
Regulator type: Transcription factor
Size: 2 genes in 1 operons
Method: comparative genomics reconstruction; positions are relative to the first gene's start codon
Regulator family: GntR/MocR
Regulator locus tag: Pmen_3095
Regulog: YdcR - Pseudomonadaceae

Regulated operons:
- COG0348-ydcR. Site: ATCTGATCCGCTTTT-(9)-ACCTGAGTCTGTTTT at -99 (score 9). Genes: COG0348 (Pmen_3094): Polyferredoxin; ydcR (Pmen_3095): Transcriptional regulator, GntR family.
